Text mining of the figure suggests these Homo sapiens genes: DKK1, APC, GSK3B

Caption: The canonical wnt signaling pathway. Wnts bind to their frizzled receptors (FZ) and coreceptors LRP in the membrane. This binding can be blocked by dickkopf (Dkk) or soluble frizzled related proteins (sFRP). Activation of FZ by wnt results in phosphorylation of disheveled (Dvl), which induces the disruption of the axin/APC/ GSK-3β complex and recruitment of axin to the membrane. This complex when active phosphorylates β-catenin, leading to its proteosomal degradation. However, following wnt stimulation β-catenin is no longer degraded and can enter the nucleus where in combination with members of the LEF/TCF family can induce expression of its target genes such as cyclin D1. β-catenin also binds to the E-cadherin complex in the plasma membrane, a complex stabilized by calcium and induced by 1,25(OH)2D
Paper: Vitamin D and the skin: Physiology and pathophysiology. Daniel D. Bikle. Rev Endocr Metab Disord. ;13(1):3-19. PMC3687803, Fig. 3
Pathway figure: Canonical wnt signaling pathway
